A KEGG ortholog group

[Pathways]
  Peroxisome (map04146)
  Peroxisome - yeast (map04149)

[Diseases]
  Neonatal adrenoleukodystrophy (H00177)
  Heimler syndrome (H00204)
  Peroxisome biogenesis disorder (H00205)
  Zellweger syndrome (H01342)

[Functional classification]
  KEGG Orthology (KO) > Brite Hierarchies > Protein families: genetic information processing > Membrane trafficking
  Membrane trafficking > Autophagy > Pexophagy > Other pexophagy associated proteins

Name of this ortholog: peroxin-6
KEGG ortholog K13339
Symbol: PEX6, PXAAA1
EC: 3.6.4.-

[Genes in model organisms]
  Homo sapiens (human): PEX6
  Mus musculus (house mouse): Pex6
  Drosophila melanogaster (fruit fly): Pex6
  Saccharomyces cerevisiae (budding yeast): PEX6
  Arabidopsis thaliana (thale cress): PEX6
  Rattus norvegicus (rat): Pex6
  Danio rerio (zebrafish): pex6
  Schizosaccharomyces pombe (fission yeast): pex6
  Oryza sativa japonica (Japanese rice): 4337006

[Cross-references]
  COG: COG1222 COG0464
  TC: 3.A.20.1

[References]
  Birschmann I et al. Structural and functional analysis of the interaction of the AAA-peroxins Pex1p and Pex6p. FEBS J 272:47-58 (2005) doi:10.1111/j.1432-1033.2004.04393.x
